One subsystem of iCHOv1_DG44, a genome-scale metabolic model of Cricetulus griseus: 1 reaction and 1 gene.
The model file names no subsystems; reactions are grouped by the subsystem or pathway that their identifiers have in BiGG, VMH, KEGG or MetaCyc, so a group may be only a fragment of its pathway.

- 5-amino-1-(5-phospho-D-ribosyl)imidazole + CO2 <-> 5-amino-1-(5-phospho-D-ribosyl)imidazole-4-carboxylate + H+ in the cytosol. Phosphoribosylaminoimidazole carboxylase (EC 4.1.1.21), encoded by Paics. Rhea 10794, 10795; MetaNetX MNXR95646.

Subsystem: IMP Biosynthesis